Pathway: glyoxylate cycle
Organism: Agrobacterium fabrum (strain C58 / ATCC 33970) (Agrobacterium tumefaciens (strain C58))

Class: Carbohydrate metabolism

Sub-pathway: (S)-malate from isocitrate
Step 2 of 2: Malate synthase G, gene glcB (Atu0047), UniProt Q8UJ85, EC 2.3.3.9
  glyoxylate + acetyl-CoA + H2O = (S)-malate + CoA + H(+) [RHEA:18181]
  Cofactors: Mg(2+)
  Location: Cytoplasm
  Evidence for the pathway: by sequence model
